emodin biosynthesis (MetaCyc pathway; reactions matched in BKMS-react)

-  (EC 1.13.12): emodin anthrone + dioxygen = emodin + H2O
   note: natural substrates
   ids: MetaCyc RXN-21589
-  (EC 2.3.1): holo acp domain within a [polyketide synthase] + malonyl-CoA + H+ = [pks]-atrochrysone thioester + coenzyme A + CO2 + H2O
   note: natural substrates, generic, polymer, protein
   ids: MetaCyc RXN-21593
- no enzyme assigned: [pks]-atrochrysone thioester + H2O = atrochrysone carboxylate + holo acp domain within a [polyketide synthase] + H+
   note: natural substrates, generic, polymer, protein
   ids: MetaCyc RXN-21592
-  (EC 4.1.1): atrochrysone carboxylate + H+ = atrochrysone + CO2
   note: natural substrates
   ids: MetaCyc RXN-21591
- no enzyme assigned: atrochrysone = emodin anthrone + H2O + H+
   note: natural substrates
   ids: MetaCyc RXN-21590
Gene names in square brackets are Swiss-Prot proteins with that EC number.